Text mining of the figure suggests these Homo sapiens genes: MTOR, EGFR, SRC
Text mining of the figure suggests these Mus musculus genes: Mtor, pc, pk, Egfr, Src

Caption: Suggested signaling pathway for glucose-induced increase in glucagon synthesis, glucagon secretion, and alpha cell proliferation. Melatonin and hydrogen peroxide (H2O2) also initiate the pathway.
Paper: Mechanisms of the Regulation and Dysregulation of Glucagon Secretion. Arnold N. Onyango. Oxid Med Cell Longev. 2020;2020:3089139. PMC7396046, F2
Pathway figure: Suggested signaling pathway for glucose-induced increase in glucagon synthesis, glucagon secretion, and alpha cell proliferation
